MNXR161882: Phospholipid: diacylglycerol acyltransferase (16:0/20:4(5Z,8Z,11Z,14Z)/16:0)

Reaction: 1,2-Diacyl-sn-glycerol(16:0/20:4(5Z,8Z,11Z,14Z)) (MNXM1091516) + Phosphatidylethanolamine(18:2(9Z,12Z)/16:0) (MNXM1093889) = 1-18:2(9Z,12Z)-2-lysophosphatidylethanolamine (MNXM1091656) + Triacylglycerol (16:0/20:4(5Z,8Z,11Z,14Z)/16:0) (MNXM1094179)
Not balanced or not checked.

The same reaction in each source database:
- BiGG PLDAGAT_PALM_ARA_PALM_PE_16_c (Phospholipid: diacylglycerol acyltransferase (16:0/20:4(5Z,8Z,11Z,14Z)/16:0)): 1-18:2(9Z,12Z)-2-lysophosphatidylethanolamine + Triacylglycerol (16:0/20:4(5Z,8Z,11Z,14Z)/16:0) = 1,2-Diacyl-sn-glycerol(16:0/20:4(5Z,8Z,11Z,14Z)) + Phosphatidylethanolamine(18:2(9Z,12Z)/16:0)
